Organism: Acinetobacter baylyi (strain ATCC 33305 / BD413 / ADP1)

Sub-pathway: L-leucine from 3-methyl-2-oxobutanoate
Step 2 of 4: 3-isopropylmalate dehydratase large subunit, gene leuC (ACIAD0463), UniProt Q6FEW0, EC 4.2.1.33
  (2R,3S)-3-isopropylmalate = (2S)-2-isopropylmalate [RHEA:32287]
  Cofactors: [4Fe-4S] cluster
  Function: Catalyzes the isomerization between 2-isopropylmalate and 3-isopropylmalate, via the formation of 2-isopropylmaleate.
  Evidence for the pathway: by sequence model
Step 2 of 4: 3-isopropylmalate dehydratase small subunit, gene leuD (ACIAD0466), UniProt Q6FEV8, EC 4.2.1.33
  (2R,3S)-3-isopropylmalate = (2S)-2-isopropylmalate [RHEA:32287]
  Function: Catalyzes the isomerization between 2-isopropylmalate and 3-isopropylmalate, via the formation of 2-isopropylmaleate.
  Evidence for the pathway: by sequence model
Step 3 of 4: 3-isopropylmalate dehydrogenase, gene leuB (ACIAD0469), UniProt Q6FEV6, EC 1.1.1.85
  (2R,3S)-3-isopropylmalate + NAD(+) = 4-methyl-2-oxopentanoate + CO2 + NADH [RHEA:32271]
  Cofactors: Mg(2+), Mn(2+)
  Location: Cytoplasm
  Function: Catalyzes the oxidation of 3-carboxy-2-hydroxy-4-methylpentanoate (3-isopropylmalate) to 3-carboxy-4-methyl-2-oxopentanoate. The product decarboxylates to 4-methyl-2 oxopentanoate.
  Evidence for the pathway: by sequence model

Pathway: L-leucine biosynthesis (amino-acid biosynthesis) in Acinetobacter baylyi (strain ATCC 33305 / BD413 / ADP1).
